Asfivirus ERCC4 domain-containing protein EP364R
KEGG ortholog K26427
Symbol: EP364R
EC: 3.1.4.-

## Functional classification
  KEGG Orthology (KO) > Brite Hierarchies > Viral protein families > Viral proteins
  Viral proteins > dsDNA viruses > Asfivirus

## References
  Yanez RJ et al. Analysis of the complete nucleotide sequence of African swine fever virus. Virology 208:249-78 (1995) PMID:11831707
  Dodantenna N et al. African Swine Fever Virus EP364R and C129R Target Cyclic GMP-AMP To Inhibit the cGAS-STING Signaling Pathway. J Virol 96:e0102222 (2022) PMID:35861515
